L-isoleucine biosynthesis in Buchnera aphidicola subsp. Acyrthosiphon pisum (strain APS) (Acyrthosiphon pisum symbiotic bacterium)

Class: Amino-acid biosynthesis

Sub-pathway: L-isoleucine from 2-oxobutanoate
Step 1 of 4: Acetolactate synthase small subunit, gene ilvH (BU225), UniProt P57320, EC 2.2.1.6
  2 pyruvate + H(+) = (2S)-2-acetolactate + CO2 [RHEA:25249]
Step 1 of 4: Acetolactate synthase large subunit, gene ilvI (BU226), UniProt P57321, EC 2.2.1.6
  2 pyruvate + H(+) = (2S)-2-acetolactate + CO2 [RHEA:25249]
  Cofactors: Mg(2+), thiamine diphosphate
Step 2 of 4: Ketol-acid reductoisomerase (NADP(+)), gene ilvC (BU599), UniProt P57655, EC 1.1.1.86
  (2R)-2,3-dihydroxy-3-methylbutanoate + NADP(+) = (2S)-2-acetolactate + NADPH + H(+) [RHEA:22068]
  (2R,3R)-2,3-dihydroxy-3-methylpentanoate + NADP(+) = (S)-2-ethyl-2-hydroxy-3-oxobutanoate + NADPH + H(+) [RHEA:13493]
  Cofactors: Mg(2+)
  Function: Involved in the biosynthesis of branched-chain amino acids (BCAA). Catalyzes an alkyl-migration followed by a ketol-acid reduction of (S)-2-acetolactate (S2AL) to yield (R)-2,3-dihydroxy-isovalerate. In the isomerase reaction, S2AL is rearranged via a Mg-dependent methyl migration to produce 3-hydroxy-3-methyl-2-ketobutyrate (HMKB). In the reductase reaction, this 2-ketoacid undergoes a metal-dependent reduction by NADPH to yield (R)-2,3-dihydroxy-isovalerate.
  Evidence for the pathway: by sequence model
Step 3 of 4: Dihydroxy-acid dehydratase, gene ilvD (BU600), UniProt P57656, EC 4.2.1.9
  (2R)-2,3-dihydroxy-3-methylbutanoate => 3-methyl-2-oxobutanoate + H2O [RHEA:24809]
  (2R,3R)-2,3-dihydroxy-3-methylpentanoate => (S)-3-methyl-2-oxopentanoate + H2O [RHEA:27694]
  Cofactors: [2Fe-2S] cluster, Mg(2+)
  Evidence for the pathway: by sequence model
